Pathway: CMP-3-deoxy-D-manno-octulosonate biosynthesis
Organism: Rickettsia peacockii (strain Rustic)

Class: Nucleotide-sugar biosynthesis

Sub-pathway: CMP-3-deoxy-D-manno-octulosonate from 3-deoxy-D-manno-octulosonate and CTP
Step 1 of 1: 3-deoxy-manno-octulosonate cytidylyltransferase, gene kdsB (RPR_05930), UniProt C4K2D9, EC 2.7.7.38
  3-deoxy-alpha-D-manno-oct-2-ulosonate + CTP = CMP-3-deoxy-beta-D-manno-octulosonate + diphosphate [RHEA:23448]
  Location: Cytoplasm
  Function: Activates KDO (a required 8-carbon sugar) for incorporation into bacterial lipopolysaccharide in Gram-negative bacteria.
  Evidence for the pathway: by sequence model
